clstn2a (ZFIN:ZDB-GENE-070911-2)
Organism: Danio rerio
Type: Gene Ontology causal activity model

Annotated activities:
- clstn2a acts causally upstream of or within homophilic cell-cell adhesion [direct assay: PMID 25463516]